Curated chemical-gene interactions, Comparative Toxicogenomics Database
Organism: Homo sapiens

The compound results in increased cleavage of protein:
- BID, PARP1 (PMID 22002103)

The compound results in decreased expression of protein:
- BIRC2, BIRC3 (PMID 22002103)

The compound affects the localization of protein:
- AIFM1 (PMID 22002103)

The compound results in increased activity of protein:
- BAX (PMID 22002103)

The compound results in increased phosphorylation of protein:
- H2AX (PMID 22002103)

Interactions in context:
- the compound results in increased cleavage of and results in increased activity of CASP2 protein (PMID 22002103)
- CASP2 protein affects the reaction [the compound results in increased activity of CASP3 protein] (PMID 22002103)
- 1,2-Dihydroxybenzene-3,5-Disulfonic Acid Disodium Salt inhibits the reaction [the compound results in increased cleavage of and results in increased activity of CASP3 protein] (PMID 22002103)
- the compound results in increased cleavage of and results in increased activity of CASP3 protein (PMID 22002103)
- Acetylcysteine inhibits the reaction [the compound results in increased cleavage of and results in increased activity of CASP3 protein] (PMID 22002103)
- benzoylcarbonyl-aspartyl-glutamyl-valyl-aspartyl-fluoromethyl ketone inhibits the reaction [the compound results in increased activity of CASP3 protein] (PMID 22002103)
- benzoylcarbonyl-valyl-aspartyl-valyl-alanyl-aspartyl-fluoromethyl ketone inhibits the reaction [the compound results in increased activity of CASP3 protein] (PMID 22002103)
- benzyloxycarbonyl-isoleucyl-glutamyl-threonyl-aspartic acid fluoromethyl ketone inhibits the reaction [the compound results in increased activity of CASP3 protein] (PMID 22002103)
- benzyloxycarbonyl-leucyl-glutamyl-histidyl-aspartic acid fluoromethyl ketone inhibits the reaction [the compound results in increased activity of CASP3 protein] (PMID 22002103)
- CASP8 protein affects the reaction [the compound results in increased activity of CASP3 protein] (PMID 22002103)
- CASP9 protein affects the reaction [the compound results in increased activity of CASP3 protein] (PMID 22002103)
- Quercetin inhibits the reaction [the compound results in increased cleavage of and results in increased activity of CASP3 protein] (PMID 22002103)
- the compound results in increased cleavage of and results in increased activity of CASP8 protein (PMID 22002103)
- 1,2-Dihydroxybenzene-3,5-Disulfonic Acid Disodium Salt inhibits the reaction [the compound results in increased cleavage of CASP9 protein] (PMID 22002103)
- the compound results in increased cleavage of and results in increased activity of CASP9 protein (PMID 22002103)
- Acetylcysteine inhibits the reaction [the compound results in increased cleavage of CASP9 protein] (PMID 22002103)
- Quercetin inhibits the reaction [the compound results in increased cleavage of CASP9 protein] (PMID 22002103)
- 1,2-Dihydroxybenzene-3,5-Disulfonic Acid Disodium Salt inhibits the reaction [the compound results in increased cleavage of PARP1 protein] (PMID 22002103)
- Acetylcysteine inhibits the reaction [the compound results in increased cleavage of PARP1 protein] (PMID 22002103)
- Quercetin inhibits the reaction [the compound results in increased cleavage of PARP1 protein] (PMID 22002103)

Effects on cell and tissue processes:
- 1,2-Dihydroxybenzene-3,5-Disulfonic Acid Disodium Salt inhibits the reaction [the compound results in increased apoptotic process], in HL-60 Cells (PMID 22002103)
- the compound results in increased apoptotic process, in HL-60 Cells (PMID 22002103)
- Acetylcysteine inhibits the reaction [the compound results in increased apoptotic process], in HL-60 Cells (PMID 22002103)
- benzoylcarbonyl-aspartyl-glutamyl-valyl-aspartyl-fluoromethyl ketone inhibits the reaction [the compound results in increased apoptotic process], in HL-60 Cells (PMID 22002103)
- benzoylcarbonyl-valyl-aspartyl-valyl-alanyl-aspartyl-fluoromethyl ketone inhibits the reaction [the compound results in increased apoptotic process], in HL-60 Cells (PMID 22002103)
- benzyloxycarbonyl-isoleucyl-glutamyl-threonyl-aspartic acid fluoromethyl ketone inhibits the reaction [the compound results in increased apoptotic process], in HL-60 Cells (PMID 22002103)
- benzyloxycarbonyl-leucyl-glutamyl-histidyl-aspartic acid fluoromethyl ketone inhibits the reaction [the compound results in increased apoptotic process], in HL-60 Cells (PMID 22002103)
- CASP2 protein affects the reaction [the compound results in increased apoptotic process], in HL-60 Cells (PMID 22002103)
- CASP3 protein affects the reaction [the compound results in increased apoptotic process], in HL-60 Cells (PMID 22002103)
- CASP8 protein affects the reaction [the compound results in increased apoptotic process], in HL-60 Cells (PMID 22002103)
- CASP9 protein affects the reaction [the compound results in increased apoptotic process], in HL-60 Cells (PMID 22002103)
- Quercetin inhibits the reaction [the compound results in increased apoptotic process], in HL-60 Cells (PMID 22002103)
- the compound results in increased cell death, in Colon, Cell Line, Tumor (PMID 22002103)
- the compound results in increased cell death, in Jurkat Cells (PMID 22002103)
- the compound results in increased cellular response to DNA damage stimulus, in HL-60 Cells (PMID 22002103)
- the compound results in increased negative regulation of mitotic cell cycle, in HL-60 Cells (PMID 22002103)
- 1,2-Dihydroxybenzene-3,5-Disulfonic Acid Disodium Salt inhibits the reaction [the compound results in increased reactive oxygen species biosynthetic process], in HL-60 Cells (PMID 22002103)
- the compound results in increased reactive oxygen species biosynthetic process, in HL-60 Cells (PMID 22002103)
- Acetylcysteine inhibits the reaction [the compound results in increased reactive oxygen species biosynthetic process], in HL-60 Cells (PMID 22002103)
- Quercetin inhibits the reaction [the compound results in increased reactive oxygen species biosynthetic process], in HL-60 Cells (PMID 22002103)
- the compound affects regulation of mitochondrial membrane potential, in HL-60 Cells (PMID 22002103)
- the compound results in increased release of cytochrome c from mitochondria, in HL-60 Cells (PMID 22002103)

Compound: 5-phenylselenylmethyl-2'-deoxyuridine (MeSH C558289)
